Quinazolines
Homo sapiens, Comparative Toxicogenomics Database, MeSH D011799

Quinazolines affects the splicing of mRNA:
- AURKA, CCNA2, CDKN1B, MCL1 (PMID 25281741)

Quinazolines results in decreased splicing of mRNA:
- BRD2, RIOK3 (PMID 25281741)

Quinazolines analog results in decreased phosphorylation of protein:
- EGFR, ERBB2 (PMID 10753475)

Quinazolines analog results in decreased activity of protein:
- TYMS (PMID 2909728)

Interactions in context:
- Quinazolines analog binds to and results in decreased activity of AVPR1B protein (PMID 20719508)
- Quinazolines inhibits the reaction [Pt(O,O'-acac)(gamma-acac)(DMS) results in increased expression of BAX protein] (PMID 21420390)
- Quinazolines inhibits the reaction [Pt(O,O'-acac)(gamma-acac)(DMS) results in decreased expression of BCL2 protein] (PMID 21420390)
- Quinazolines inhibits the reaction [IL33 protein results in increased expression of CXCL8 mRNA] (PMID 23585867)
- Quinazolines inhibits the reaction [IL33 protein results in increased expression of CXCL8 protein] (PMID 23585867)
- Quinazolines analog inhibits the reaction [EGFR protein results in increased activity of MAPK1 protein] (PMID 21075094)
- Quinazolines analog inhibits the reaction [EGFR protein results in increased activity of MAPK3 protein] (PMID 21075094)
- Quinazolines inhibits the reaction [IL33 protein results in increased expression of IL1B mRNA] (PMID 23585867)
- Quinazolines inhibits the reaction [IL33 protein results in increased expression of IL1B protein] (PMID 23585867)
- Quinazolines inhibits the reaction [IL33 protein results in increased expression of IL6 mRNA] (PMID 23585867)
- Quinazolines inhibits the reaction [IL33 protein results in increased expression of IL6 protein] (PMID 23585867)
- Quinazolines inhibits the reaction [IL33 protein results in increased expression of TNF mRNA] (PMID 23585867)
- Quinazolines inhibits the reaction [IL33 protein results in increased expression of TNF protein] (PMID 23585867)
- Quinazolines inhibits the reaction [IL33 protein results in increased phosphorylation of and results in increased localization of and results in increased activity of RELA protein] (PMID 23585867)
- Quinazolines analog binds to and results in decreased activity of KDR protein (PMID 16302797)

Effects on cell and tissue processes:
- Quinazolines results in increased Cajal body organization, in HeLa Cells (PMID 25281741)
- Quinazolines results in increased negative regulation of mitotic cell cycle, in HeLa Cells (PMID 25281741)
